A compound

## Properties
Formula: C5H9N2O3SR

## Reactions
R-S-Glutathione + H2O <=> this compound + L-Glutamate (R03916, EC 2.3.2.2)
this compound + H2O <=> S-Substituted L-cysteine + Glycine (R04951, EC 3.4.11.1, 3.4.11.2)
this compound + H2O <=> L-Cysteine-S-conjugate + Glycine (R12514, EC 3.4.13.23)

## Pathways
Glutathione metabolism (map00480)
Metabolic pathways (map01100)

The compound described above: R-S-Cysteinylglycine
KEGG compound C05729
Also called: [L-Cysteinylglycine]-S-conjugate

## Comment
Generic compound in reaction hierarchy

## Cross-references
PubChem: 8031
